TSKU: innate immunity interactions
Curated in InnateDB. Organism: Homo sapiens.

- TSKU interacts with FZD4 (physical association). coimmunoprecipitation, fibroblast, kidney, PMID 21856951